Pathway figure: IL23 in the development and activation of Th17 cells
Paper: Role of the IL23/IL17 Pathway in Crohn’s Disease. Heike Schmitt, et al. Front Immunol. 2021;12:622934. PMC8042267, F3
Text mining of the figure suggests these Homo sapiens genes: IL6, IL23R, CD4, IL17A

Caption: IL23 in the development and activation of Th17 cells. In chronic inflammation, antigen-presenting cells like dendritic cells and macrophages are the main producers of IL23, which promotes together with other cytokines like IL1, IL6 and TGFβ the development of IL17 producing pathogenic Th17 cells. The differentiation of Th17 cells is prompted by the synergistically working of STAT3 and RORγt leading to the upregulation of the IL23R on Th17 cells and the release of other pro-inflammatory cytokines like IL17A, IL17F, IL6 or TNFα. This in turn leads to the production of IL23 mainly by macrophages. IL23 is on the one hand important for the maintenance and expansion of the Th17 lineage and in addition acts mainly on macrophages in an autocrine manner.
